Drug: Sparfloxacin (JAN/USAN/INN)
KEGG drug D00590
Also called: Zagam (TN)

## Properties
- Formula: C19H22F2N4O3
- Exact mass: 392.1660
- Mol weight: 392.40

## Efficacy
- Antibacterial, Nucleic acid biosynthesis inhibitor

## Targets
- DNA gyrase
- topoisomerase IV

## Class
- Antibacterial
- DG01550  Quinolone
- DG01549  Fluoroquinolone

## Classification
- Anatomical Therapeutic Chemical (ATC) classification > J ANTIINFECTIVES FOR SYSTEMIC USE > J01 ANTIBACTERIALS FOR SYSTEMIC USE > J01M QUINOLONE ANTIBACTERIALS > J01MA Fluoroquinolones > J01MA09 Sparfloxacin
- Drug groups > Antibacterial > DG01550  Quinolone > DG01549  Fluoroquinolone
- Antimicrobials > Antibacterials > Nucleic acid synthesis inhibitor > Fluoroquinolone
- Antimicrobials abbreviations > Antibacterials > Nucleic acid synthesis inhibitor > Fluoroquinolone

## Comment
- Same as: C07662
- ATC code: J01MA09

## Cross-references
- CAS: 110871-86-8
- PubChem: 7847656
- ChEBI: 9212
- LigandBox: D00590
- NIKKAJI: J324.247A
